Automatic matches of the figure's words to Homo sapiens gene names (unchecked): MT-TA, MAL, CIT, OTP
Automatic matches of the figure's words to Mus musculus gene names (unchecked): mt-Ta, sc, Mal, bd, Cit, oh, Otp, ap

Caption: Overview of potential metabolic capabilities. Metabolic pathways were constructed based on the annotation of predicted genes (Materials and methods) and shown for a Micrarchaeota and b Parvarchaeota taxa. The glycolysis and gluconeogenesis pathways, the pentose phosphate pathway, the pyruvate metabolism, beta-oxidation of fatty acids, the TCA cycle and oxidative phosphorylation chain, protein biosynthesis-related pathways, membrane transporters, and other significant metabolisms are shown. The corresponding enzymes are represented by an ID in the figure and Supplementary Table contains the gene copy number of each enzyme as well as of transporters, carbohydrate-degrading enzymes and peptidases. G6P glucose 6-phosphate, F6P fructose 6-phosphate, F1,6BP fructose 1,6-bisphosphate, GAP glyceraldehyde-3-phosphate, 3PG 3-phosphoglycerate, 2PG 2-phosphoglycerate, PEP phosphoenolpyruvate, KDG 2-keto-3-deoxygluconate, GA glyceraldehyde, G3P glycerol-3-phosphate, DHAP dihydroxyacetone phosphate, Ribu-5P ribulose 5-phosphate, Xylu-5P xylulose 5-phosphate, Ribo-5P ribose-5-phosphate, PRPP phosphoribosyl pyrophosphate, Oaa oxaloacetate, Cit citrate, Iso isocitrate, 2-Oxo 2-oxoglutarate, Suc-CoA succinyl-CoA, Succ succinate, Fum fumarate, Mal malate, Glu glutamate, Gln Glutamine, Fd ferredoxin, 3-HB-CoA 3-hydroxybutyryl-CoA, But-CoA Butyryl-CoA, As arsenic
Paper: Metabolic versatility of small archaea Micrarchaeota and Parvarchaeota. Lin-Xing Chen, et al. ISME J. 2018 Mar;12(3):756-775. PMC5864196, F3
Pathway figure: Potential metabolic capabilities
